Pathway figure: Human CPPED1 belongs to calcineurin‐like metallophosphoesterase superfamily and dephosphorylates PI3K‐AKT pathway component PAK4
Paper: Human CPPED1 belongs to calcineurin‐like metallophosphoesterase superfamily and dephosphorylates PI3K‐AKT pathway component PAK4. Antti M. Haapalainen, et al. J Cell Mol Med. 2021 Jul;25(13):6304-6317. PMC8366450, F5
Automatic matches of the figure's words to Homo sapiens gene names (unchecked): CPPED1, PAK4, PTEN, PDK1, AKT1, PDK2, ILK, PHLPP2

Caption: CPPED1 involvement with PI3K‐AKT pathway. Schematic view of activated (A) and inactivated (B) PI3K‐AKT pathway. PI3K‐AKT is a conserved pathway that is involved in many types of cellular processes. When growth factor (GF) binds to receptor tyrosine kinase (RTK), RTK tyrosine residues are phosphorylated. Regulatory subunit p85 binds to phosphorylated tyrosine and brings catalytic subunit p110 adjacent to substrate PIP2. Once PIP3 is formed from PIP2 by PI3K, pleckstrin homology (PH) domains of PDK1, PDK2 and AKT1 bind to PIP3, which results in phosphorylation and activation of AKT1. PDK1 phosphorylates Thr‐308. Ser‐473 is phosphorylated by various proteins such as PDK2, integrin‐linked kinase (ILK), mechanistic target of rapamycin complex (mTORC2) and DNA‐dependent protein kinase (DNA‐PK)., PAK4 has been shown to bind to p85α (also known as PIK3R1) and is required for maximal phosphorylation of AKT1. By contrast, protein phosphatase 2A (PP2A), protein phosphatase 1 (PP1), PH domain leucine‐rich repeat protein phosphatase 2 (PHLPP2) and CPPED1 are known to dephosphorylate Ser‐473 and inactivate AKT1. Among other functions, activated AKT1 phosphorylates transcription factor FOXO1, which results in nuclear exclusion of phosphorylated FOXO1. This might also prevent formation of the FOXO‐progesterone receptor (PR) transcription factor complex., , By contrast, PI3K‐AKT pathway inhibition allows for formation of the FOXO‐PR complex. We found that CPPED1 bound p85β (also known as PIK3R2) and PAK4, which could have an effect on the PI3K‐AKT Pathway. We also found that CPPED1 mediated the effect of progesterone on the expression of a set of genes.
